Organism: Homo sapiens
Type: enzyme
EC: 2.7.10.1
Location: Cell membrane; Single-pass type I membrane protein
General function: Involved in protein kinase activity
Specific function: May be involved in cell adhesion processes, particularly in the central nervous system. In case of filovirus infection, seems to function as a cell entry factor
Domains: Pkinase_Tyr (PF07714), I-set (PF07679), fn3 (PF00041)

Associated metabolites:
Adenosine triphosphate; ADP

Gene Ontology:
Component: membrane part; intrinsic to membrane; integral to membrane; cell part
Function: catalytic activity; protein kinase activity; protein tyrosine kinase activity; transmembrane receptor protein tyrosine kinase activity; adenyl ribonucleotide binding; binding; transferase activity; transferase activity, transferring phosphorus-containing groups; kinase activity; nucleoside binding; purine nucleoside binding; adenyl nucleotide binding; atp binding; protein binding
Process: cellular metabolic process; metabolic process; cell adhesion; protein amino acid phosphorylation; phosphorus metabolic process; phosphate metabolic process; phosphorylation; cellular process

References:
PMID 15489334, PMID 17344846, PMID 7511603, PMID 8108112, PMID 7857658, PMID 9175267, PMID 8262388, PMID 17005688, PMID 14623883

Protein: Tyrosine-protein kinase receptor TYRO3 (gene TYRO3, UniProt Q06418, HMDBP01218, locus 15q15); also called Tyrosine-protein kinase DTK, Tyrosine-protein kinase RSE, Tyrosine-protein kinase SKY, Tyrosine-protein kinase byk